hsa-miR-3679-5p
Homo sapiens, DIANA-TarBase

Experimentally supported targets (31):
SOCS4 RAB3GAP1 NRROS KCTD20 CCNA2 ZNF71 YWHAG GRINA PRRG4 ATP2B1 TJP2 CBL IKZF2 CCDC61 MRPS27 SLAMF1 MACC1 ERI2 ZNF384 XBP1 SSRP1 TIAM2 THAP1 TMEM106A P2RY10
VMA21 SF3A3 OAS3 HLA-DPA1 KLF7 GATC
